st3gal5 (ZFIN:ZDB-GENE-060322-1)
Organism: Danio rerio
Type: Gene Ontology causal activity model

Annotated activities:
- st3gal5 has lactosylceramide alpha-2,3-sialyltransferase activity [direct assay: PMID 19542236]
- st3gal5 acts causally upstream of or within glycosphingolipid biosynthetic process [mutant phenotype: PMID 24026681]